Relations of Homo sapiens DCBLD1 in Comparative Toxicogenomics Database, through Pathway Commons
This database curates links between chemicals and genes. Its gene-to-gene pairs are inferred by rule, often only because both genes are linked to the same chemical, so the cited papers may not show a direct effect.

DCBLD1 has its expression controlled by NOG [PMID 27188386]; PPARA [PMID 19710929]; TGFB1 [PMID 30165855].
DCBLD1 is affected by (-)-epigallocatechin 3-gallate [PMID 22079256]; 17beta-estradiol [PMID 30165855]; 2,3,7,8-tetrachlorodibenzodioxine [PMID 20106945, 21632981, 33387578]; FR900359 [PMID 37730182]; Lactic Acid [PMID 30851411]; Salinomycin [PMID 19682730]; aflatoxin B1 [PMID 22100608, 30157460]; all-trans-retinoic acid [PMID 21934132]; aristolochic acid A [PMID 33212167]; benzo[a]pyrene [PMID 27901495]; bisphenol A [PMID 25270620, 29275510, 31601247]; caffeine [PMID 35688186]; chromium(6+) [PMID 30690063]; cisplatin [PMID 27392435]; copper(II) sulfate [PMID 19549813]; dorsomorphin [PMID 27188386]; hydrogen peroxide [PMID 18951874]; methylmercury chloride [PMID 28001369]; paracetamol [PMID 29067470, 33387578]; perfluorononanoic acid [PMID 32588087]; phenylmercury acetate [PMID 27188386]; pirinixic acid [PMID 19710929]; potassium chromate [PMID 22079256, 22714537]; testosterone [PMID 33359661]; theophylline [PMID 18951874].
DCBLD1 is affected by trichostatin A [PMID 24935251, 27188386]; urethane [PMID 28818685]; valproic acid [PMID 23179753, 24383497, 24935251, 26272509, 27188386, 28001369].